Fenfluramine
KEGG drug group DG00103

Class
  Gastrointestinal agent
  DG01705  Anoretic
  DG01704  Phenethylamine anorexic
  Metabolizing enzyme substrate
  DG01892  CYP1A2 substrate
  DG02919  CYP2B6 substrate
  DG01642  CYP2C9 substrate
  DG01639  CYP2C19 substrate
  DG01644  CYP2D6 substrate
  DG01633  CYP3A/CYP3A4 substrate
  DG02913  CYP3A4 substrate
  DG02925  CYP3A5 substrate

Members
  D07945  Fenfluramine (INN)
  D04148  Fenfluramine hydrochloride (JAN/USAN)  <JP/US>

Comment
  ATC code: A08AA02 N03AX26
